Regulated entity: ABCA1
Type: protein
Organism: Homo sapiens
Identifier: O95477
Protein name: Phospholipid-transporting ATPase ABCA1

Curated causal relations that act on it:
APOA1 (Apolipoprotein A-I) stabilizes ABCA1 by binding.
  Evidence (PMID 12869555; Homo sapiens): ApoA-I stabilization of ABCA1 is mediated by reduced PEST sequence phosphorylation, which in turn leads to decreased calpain proteolysis of ABCA1.

MEGF10 (Multiple epidermal growth factor-like domains protein 10) up-regulates the activity of ABCA1 by binding.
  Evidence (PMID 17205124; Homo sapiens, HeLa cell): ABCA1 and MEGF10 interact during engulfment. MEGF10 function can be modulated by the ATP binding cassette transporter ABCA1, ortholog to CED-7. by the combined use of cellular and biochemical approaches we provide evidence that ABCA1 and MEGF10 interact at the molecular level.

PRKACA (cAMP-dependent protein kinase catalytic subunit alpha) up-regulates the activity of ABCA1 by phosphorylation at Ser2054 (GGNKRKLsTAMALIG), Ser1042 (GGMQRKLsVALAFVG).
  Evidence (PMID 12196520; Mus musculus, macrophage): Ser-1042 and Ser-2054, located in the nucleotide binding domains of ABCA1, are major phosphorylation sites for PKA. ABCA1 phosphorylation may affect ApoA-I-dependent phospholipid efflux by either altering the conformation of the protein to a more active state or by affecting the interaction between ABCA1 and its partner proteins.

EGFR (Epidermal growth factor receptor) destabilizes ABCA1 by phosphorylation at Ser2054 (GGNKRKLsTAMALIG).
  Evidence (PMID 12196520; Homo sapiens, HeLa cell): We further provide in vitro evidence that epidermal growth factor receptor (EGFR)-mediated phosphorylation regulated ABCA1 ubiquitination  The EGFR selective inhibitor PD168393 blocked the EGFR-ABCA1 interaction and abolished ABCA1Ser2054 phosphorylation 

LNX1 (E3 ubiquitin-protein ligase LNX) destabilizes ABCA1 by ubiquitination.
  Evidence (PMID 22889411; in vitro): We used the Ligand of Numb protein X (LNX) family of E3s, a group of PDZ domain-containing RING-type E3 ubiquitin ligases, to demonstrate the feasibility of this strategy. Many potential substrates of LNX E3s were identified. Eight of the nine selected candidates were ubiquitinated in vitro, and two novel endogenous substrates, PDZ-binding kinase (PBK) and breakpoint cluster region protein (BCR), were confirmed in vivo.